a pyruvoyl-[pyruvoyl-carrier protein] (cpd48902) in ModelSEED biochemistry

formula C17H28N3O10PR2S, charge 0; SMILES *[NH2+][C@@H](COP(=O)([O-])OCC(C)(C)[C@@H](O)C(=O)NCCC(=O)NCCSC(=O)C(C)=O)C(*)=O

MetaCyc Pyruvoyl-Pyruvoyl-Carrier-Proteins

Formed in:
- (pyruvoyl)adenylate + a holo-[pyruvoyl-carrier protein] <=> AMP + H+ + a pyruvoyl-[pyruvoyl-carrier protein] (rxn57367)
- NADP + an S-lactoyl-[pyruvoyl-carrier protein] <=> NADPH + H+ + a pyruvoyl-[pyruvoyl-carrier protein] (rxn57930)